Reaction class: C1b-C2b:*-*:C1b+C2b-C2b+C2b; C1b-C2b:*-*:C1b+C2b-C2b+C2b; C1b-C2b:*-*:C1b+C2c-C2b+C2c; C1b-C2b:*-*:C1b+C2c-C2b+C2c
KEGG reaction class RC01959 (atom-type changes at the reaction centre, the different atoms and the matched atoms)

[Substrate-product pairs]
* all-trans-zeta-Carotene / Lycopene
* 9,9'-dicis-zeta-Carotene / 7,9,7',9'-tetracis-Lycopene

[Reactions]
* all-trans-zeta-Carotene + 2 Oxygen + 2 Reduced acceptor <=> Lycopene + 4 H2O + 2 Acceptor (R04799)
* 9,9'-dicis-zeta-Carotene + 2 Quinone <=> 7,9,7',9'-tetracis-Lycopene + 2 Hydroquinone (R07511)
* all-trans-zeta-Carotene + 2 Acceptor <=> Lycopene + 2 Reduced acceptor (R09659)

[Orthologs]
* zeta-carotene desaturase [EC:1.3.5.6] (K00514)
